# arginyl-tRNA synthetase
KEGG ortholog K01887
Symbol: RARS, argS
EC: 6.1.1.19

[Reactions catalysed]
- ATP + L-Arginine + tRNA(Arg) <=> AMP + Diphosphate + L-Arginyl-tRNA(Arg) (R03646)

[Pathways]
- Aminoacyl-tRNA biosynthesis (map00970)

[Diseases]
- Hypomyelinating leukodystrophy (H00679)
- Pontocerebellar hypoplasia (H00897)

[Functional classification]
- KEGG Orthology (KO) > Brite Hierarchies > Protein families: metabolism > Amino acid related enzymes
- KEGG Orthology (KO) > Brite Hierarchies > Protein families: genetic information processing > Transfer RNA biogenesis
- KEGG Orthology (KO) > Brite Hierarchies > Protein families: genetic information processing > Mitochondrial biogenesis
- Enzymes > 6. Ligases > 6.1  Forming carbon-oxygen bonds > 6.1.1  Ligases forming aminoacyl-tRNA and related compounds > 6.1.1.19  arginine---tRNA ligase
- Amino acid related enzymes > Aminoacyl-tRNA synthetase > Class I (G)
- Transfer RNA biogenesis > Eukaryotic type > Aminoacyl-tRNA synthetases (AARSs) > Multi-aminoacyl-tRNA synthetase complex (MSC)
- Transfer RNA biogenesis > Prokaryotic type > Aminoacyl-tRNA synthetases (AARSs) > Other AARSs
- Mitochondrial biogenesis > Mitochondrial DNA transcription, translation, and replication factors > Mitochondrial transcription and translation factors > Other mitochondrial DNA transcription and translation factors
- Aminoacyl-tRNA synthetases [br01613.html] > Aminoacyl-tRNA synthetases in prokaryotes and eukaryotes

[Genes in model organisms]
- Homo sapiens (human): RARS2, RARS1
- Mus musculus (house mouse): Rars1, Rars2
- Drosophila melanogaster (fruit fly): ArgRS-m, ArgRS
- Caenorhabditis elegans (nematode): rars-2, rars-1
- Saccharomyces cerevisiae (budding yeast): RRS1, MSR1
- Arabidopsis thaliana (thale cress): AT1G66530, emb1027
- Escherichia coli K-12 MG1655: argS
- Bacillus subtilis subsp. subtilis 168: argS
- Rattus norvegicus (rat): Rars1, Rars2
- Danio rerio (zebrafish): rars1, rars2
- Schizosaccharomyces pombe (fission yeast): mrs1
- Oryza sativa japonica (Japanese rice): 4324056, 4337898
- Mycobacterium tuberculosis H37Rv: argS
- Pseudomonas aeruginosa PAO1: argS
- Synechocystis sp. PCC 6803: argS

[Cross-references]
- COG: COG0018
- GO: 0004814

[References]
- Park SG et al. Aminoacyl tRNA synthetases and their connections to disease. Proc Natl Acad Sci U S A 105:11043-9 (2008) doi:10.1073/pnas.0802862105
- Girjes AA et al. Cloning and characterization of cDNA encoding a human arginyl-tRNA synthetase. Gene 164:347-50 (1995) PMID:7590355
